IL6+IL6R+IL6ST
Organism: Homo sapiens

Ligands in cell-cell communication lists:
1. IL6 (Interleukin-6): listed by CellPhoneDB (via LIANA), OmniPath ligrecextra